A compound

## Properties
Formula: C21H26N2O2
Exact mass: 338.1994
Mol weight: 338.4433

Name of this compound: Epicainide
KEGG compound C10940

## Cross-references
CAS: 66304-03-8
PubChem: 13123
ChEBI: 4804
NIKKAJI: J18.810G
